MNXR176235: RXN-11975.c

Reaction: acetyl-CoA (MNXM1104266) + 9 malonyl-CoA (MNXM1106093) + 5 NADPH (MNXM738702) + H2O (WATER) = 3,5,7,9,11,13,15,17,19-nonaoxoicosanoate (MNXM1372637) + 9 CO2 (MNXM13) + 5 NADP(+) (MNXM5) + 10 CoA (MNXM727276)
Not balanced or not checked.
Compounds:
- acetyl-CoA (MNXM1104266; chebi:57288), C23H34N7O17P3S, charge -4, SMILES CC(=O)SCCNC(=O)CCNC(=O)[C@H](O)C(C)(C)COP(=O)([O-])OP(=O)([O-])OC[C@H]1O[C@@H](N2C=NC3=C2N=CN=C3N)[C@H](O)[C@@H]1OP(=O)([O-])[O-]
- malonyl-CoA (MNXM1106093; chebi:57384), C24H33N7O19P3S, charge -5, SMILES CC(C)(COP(=O)([O-])OP(=O)([O-])OC[C@H]1O[C@@H](N2C=NC3=C2N=CN=C3N)[C@H](O)[C@@H]1OP(=O)([O-])[O-])[C@@H](O)C(=O)NCCC(=O)NCCSC(=O)CC(=O)[O-]
- NADPH (MNXM738702; chebi:57783), C21H26N7O17P3, charge -4, SMILES NC(=O)C1=CN([C@@H]2O[C@H](COP(=O)([O-])OP(=O)([O-])OC[C@H]3O[C@@H](N4C=NC5=C4N=CN=C5N)[C@H](OP(=O)([O-])[O-])[C@@H]3O)[C@@H](O)[C@H]2O)C=CC1
- H2O (WATER; mnx:WATER), H2O, charge 0, SMILES [H]O[H]
- 3,5,7,9,11,13,15,17,19-nonaoxoicosanoate (MNXM1372637; seedM:cpd23657), C20H21O11, charge -1, SMILES CC(O)=CC(=O)CC(=O)CC(=O)CC(=O)CC(=O)CC(=O)CC(=O)CC(=O)CC(=O)[O-]
- CO2 (MNXM13; chebi:16526), CO2, charge 0, SMILES O=C=O
- NADP(+) (MNXM5; chebi:58349), C21H25N7O17P3, charge -3, SMILES NC(=O)C1=CC=C[N+]([C@@H]2O[C@H](COP(=O)([O-])OP(=O)([O-])OC[C@H]3O[C@@H](N4C=NC5=C4N=CN=C5N)[C@H](OP(=O)([O-])[O-])[C@@H]3O)[C@@H](O)[C@H]2O)=C1
- CoA (MNXM727276; chebi:57287), C21H32N7O16P3S, charge -4, SMILES CC(C)(COP(=O)([O-])OP(=O)([O-])OC[C@H]1O[C@@H](N2C=NC3=C2N=CN=C3N)[C@H](O)[C@@H]1OP(=O)([O-])[O-])[C@@H](O)C(=O)NCCC(=O)NCCS

The same reaction in each source database:
- ModelSEED rxn22284 (RXN-11975.c): H2O + 5 NADPH + Acetyl-CoA + 3 H+ + 9 Malonyl-CoA = 5 NADP + 10 CoA + 9 CO2 + 3,5,7,9,11,13,15,17,19-nonaoxoicosanoate
